MNXR182727: TrnRxn_cpd30662

Reaction: copper(II) sulfate pentahydrate (MNXM154935) [side 1] = copper(II) sulfate pentahydrate (MNXM154935) [side 2]
Mass and charge balanced. Transport between compartments.
Compounds:
- copper(II) sulfate pentahydrate (MNXM154935; chebi:31440), H10CuO9S, charge 0, SMILES O=S(=O)([O-])[O-].[Cu+2].[H]O[H].[H]O[H].[H]O[H].[H]O[H].[H]O[H]

The same reaction in each source database:
- ModelSEED rxn39119 (TrnRxn_cpd30662): Copper (II) sulfate pentahydrate [inside] = Copper (II) sulfate pentahydrate [outside]
